S-Farnesyl protein (cpd21353) in ModelSEED biochemistry

formula C28H41N6O7R5S, charge 0

Synonyms: S-Farnesyl protein C-terminal CAAX

KEGG C20120

Formed in:
- Farnesyldiphosphate + Protein-cysteine <=> PPi + S-Farnesyl protein (rxn16685, EC 2.5.1.58)
Consumed in:
- H2O + S-Farnesyl protein <=> Peptide + Protein C-terminal S-farnesyl-L-cysteine (rxn16686, EC 3.4.22.-, 3.4.24.84)